Pathway: D-tagatose 6-phosphate degradation
Organism: Staphylococcus aureus (strain Mu3 / ATCC 700698)

Class: Carbohydrate metabolism

Sub-pathway: D-glyceraldehyde 3-phosphate and glycerone phosphate from D-tagatose 6-phosphate
Step 1 of 2: Tagatose-6-phosphate kinase, gene lacC (SAHV_2177), UniProt A7X575, EC 2.7.1.144
  D-tagatofuranose 6-phosphate + ATP = D-tagatofuranose 1,6-bisphosphate + ADP + H(+) [RHEA:12420]
  Evidence for the pathway: by sequence model
Step 2 of 2: Tagatose 1,6-diphosphate aldolase, gene lacD (SAHV_2176), UniProt A7X574, EC 4.1.2.40
  D-tagatofuranose 1,6-bisphosphate = D-glyceraldehyde 3-phosphate + dihydroxyacetone phosphate [RHEA:22948]
  Evidence for the pathway: by sequence model
